microRNA 452
KEGG ortholog K17187
Symbol: MIR452

Functional classification
- KEGG Orthology (KO) > Brite Hierarchies > Protein families: signaling and cellular processes > Exosome
- KEGG Orthology (KO) > Brite Hierarchies > RNA family > Non-coding RNAs
- Exosome > Exosomal RNA > Exosomal RNA of lung cancer cells
- Non-coding RNAs > Other eukaryotic RNA > Micro RNA

Genes in model organisms
- Homo sapiens (human): MIR452
- Mus musculus (house mouse): Mir452

References
- Liu L et al. Downregulation of miR-452 promotes stem-like traits and tumorigenicity of gliomas. Clin Cancer Res 19:3429-38 (2013) PMID:23695168
